A compound

Properties:
* Formula: C27H32O15
* Exact mass: 596.1741
* Mol weight: 596.53

Classification:
* Lipids > PK  Polyketides > PK12 Flavonoids > PK1212 Chalcones and dihydrochalcones
* Phytochemical compounds > Flavonoids > Flavonoids > Chalcones
* Glycosides > O-glycosides > Chalcone glycosides

This compound is Isobutrin.
KEGG compound C08649

Cross-references:
* CAS: 536-01-6
* PubChem: 10842
* KNApSAcK: C00002382
* NIKKAJI: J107.413J
